Reaction: D-erythro-1-(Imidazol-4-yl)glycerol 3-phosphate <-> H2O + 3-(Imidazol-4-yl)-2-oxopropyl phosphate (SABIO-RK)
Pathways: Biosynthesis of amino acids; Biosynthesis of secondary metabolites; Histidine metabolism; Metabolic pathways
KEGG Reaction: R03457